Entner-Doudouroff Pathway in Helicobacter pylori 26695
Subsystem of iIT341, a genome-scale metabolic model of Helicobacter pylori 26695. It holds 2 reactions and 2 genes.

1. 6-phosphogluconate dehydratase (EDD), EC 4.2.1.12
   6-Phospho-D-gluconate -> 2-Dehydro-3-deoxy-D-gluconate 6-phosphate + H2O  (cytosol)
   Genes: HP1100

2. 2-dehydro-3-deoxy-phosphogluconate aldolase (EDA), EC 4.1.2.14, 4.1.2.55
   2-Dehydro-3-deoxy-D-gluconate 6-phosphate -> Glyceraldehyde 3-phosphate + Pyruvate  (cytosol)
   Genes: HP1099

Genes: HP1099, HP1100